Regulon: FruR regulon
Organism: Vibrio shilonii AK1
Source: RegPrecise 3
Regulator type: Transcription factor
Regulation mode: repressor
Size: 4 genes in 2 operons
Method: comparative genomics reconstruction; positions are relative to the first gene's start codon
Biological process: Fructose utilization
Effector: Fructose-1-phosphate; Fructose-1,6-diphosphate
Regulator family: LacI
Regulator locus tag: VSAK1_22774
Regulog: FruR - Vibrionales

Regulated operons:
Operon fruB-fruK-fruA
  Sites: GCTGAATCGGTTCAGT at -243 (score 5.1); GCTGAAAGGATTCAGC at -221 (score 5.2); GCTGAATCGATTCAGT at -75 (score 5.6)
  fruB (VSAK1_22769): Fructose-specific phosphocarrier protein HPr (EC 2.7.1.69) / PTS system, fructose-specific IIA component (EC 2.7.1.69)
  fruK (VSAK1_22764): 1-phosphofructokinase (EC 2.7.1.56)
  fruA (VSAK1_22759): PTS system, fructose-specific IIB component (EC 2.7.1.69) / PTS system, fructose-specific IIC component (EC 2.7.1.69)
Operon fruR
  Sites: ACTGAATCGATTCAGC at -252 (score 5.2); GCTGAATCCTTTCAGC at -106 (score 5.1); ACTGAACCGATTCAGC at -84 (score 4.7)
  fruR (VSAK1_22774): Fructose operon transcriptional regulator FruR, LacI family
